2,4,5,2',4',5'-hexachlorobiphenyl (part 1 of 2)
Homo sapiens, Comparative Toxicogenomics Database, MeSH C014024

2,4,5,2',4',5'-hexachlorobiphenyl results in increased expression of mRNA:
- AKR1C1, AKR1C2, AKR1C3, AREG, ASPH, BAMBI, CCN2, CLDN1, CXCL8, CYP4F11, DUSP5, DUSP6, EGR1, EPGN, F3, FTL, GCLM, GLRX, GNAS, HMOX1, IER3, IL24, KRT14, KRT16, LAMA3, LAMB3, LIF, LUCAT1, MAP2, NMRAL2P, NQO1, NT5E, OSGIN1, PTGR1, SAT1, SDC4, SDCBP2, SERPINB2, SFN, SH2D2A, SLC6A6, SLC7A11, SQSTM1, TIMP1, TRIM16L, TXNRD1 (PMID 38568856)
- ADAM21, ADAMTSL2, ATP6V1C2, CCL7, CCNA2, CDCP1, CEMIP, CXCL5, CXCL9, DCSTAMP, GALNT18, GYPE, HRH1, IFIT1, IL1R2, IL1RN, INHBA, MET, MMP7, MT1M, MX1, OAS3, PRAP1, PSD3, PTGER1, RHO, RSAD2, SCG5, SGO1, SLC1A3, SLC6A4, SLC8A3, SPP1, SRF, TCF15, TFPI2, TKTL1, TM4SF19, TMEM158, TMEM229A, TUBB3 (PMID 23146750)
- ACER3, CERS5, HMGCR, SGMS1, SGPL1, SGPP2, SMPD3, SPNS1, SPTLC2, ST3GAL1, UGCG, VAPB (PMID 34627992)
- LDHA, NCF1, NCF4, PDK1, PKM, SLC2A1 (PMID 30821169)
- CYP3A4, NR1I2, NR1I3 (PMID 22664347)
- CYP19A1, TNFRSF11B (PMID 22262711)
- ICAM1, VCAM1 (PMID 19632255)
- AHR (PMID 25316167)
- CYP11B2 (PMID 20574914)
- TERF2 (PMID 26330309)

2,4,5,2',4',5'-hexachlorobiphenyl results in decreased expression of mRNA:
- ABHD2, ACTL7B, ADAMTSL5, ADIPOQ, AOC2, ASGR2, ATG14, AVIL, C1QTNF5, CD1D, CEL, CLEC10A, DEPDC7, DHX40, DOCK7, DRC10, DRC2, DUSP9, EFCC1, ESR2, FBXO24, FCGR2B, FZD9, GGTA1, H1-5, H2AC21, HBG1, HKDC1, HOXB9, HSD11B2, LRIT1, LTB4R2, MAGEE1, MAN2A1, MDFI, MEIS1, MESP1, MMP11, MS4A6A, NRG1, PKIB, PTGR3, RASL10B, RNF207, RPGRIP1, RPRD1B, SCAMP5, SELENOP, SEMA6A, SIX5, SNX16, SYMPK, TENM3, TLR6, TMEM37, TRAM2, TTC23, TUB, UNC5B, ZNF697, ZNF784 (PMID 23146750)
- CXCL12, CYP19A1, FABP4, IGFBP3, IL1B, VCAM1, WNT5A (PMID 22262711)
- TERC, TERF1, TERT (PMID 26330309)
- CERS4, PLEKHA8 (PMID 34627992)
- CSF1, EGF (PMID 26238599)
- S100A8, SAA2 (PMID 38568856)
- CCND1 (PMID 20394812)
- HAMP (PMID 25686467)
- TNF (PMID 25433332)

2,4,5,2',4',5'-hexachlorobiphenyl affects the expression of mRNA:
- ABLIM3, AKAP12, AKT3, ALDH3B2, AP3B2, BCAR1, BHLHE40, BMP1, CALM1, CASP8, CDC25A, CYP1A1, CYP1B1, DTYMK, E2F7, FBXL2, FOS, GAB1, GJC1, GRM3, HLA-DQA1, HS6ST1, HSPA1B, IGFBP2, IGFBP3, ITGB4, ITGB8, JUN, KLF10, LTA, MT1F, MT1G, MT1X, MVK, NDRG1, QSOX1, RCBTB1, RHOB, SAMD9L, SIX4, SLC16A6, SLC51B, TAX1BP3, TCEA2, TNFSF10, TNS4, TOR1A, TXNIP, ZFP36L1, ZNF672 (PMID 20638727)
- KRT17 (PMID 38568856)
- POT1 (PMID 26330309)

2,4,5,2',4',5'-hexachlorobiphenyl results in increased activity of protein:
- CLOCK, DDIT3, FOXP3, HMGA1, MYC, NR0B2, NR1H4, TP53, TSC22D3 (PMID 27589886)
- CYP1A2 (PMID 15743714)
- NR1I2 (PMID 15885729)
- NR1I3 (PMID 26231822)
- NR3C1 (PMID 21782008)
- PARP1 (PMID 16884709)
- SOD1 (PMID 25433332)
- TERT (PMID 26330309)

2,4,5,2',4',5'-hexachlorobiphenyl results in decreased expression of protein:
- IFNG, IL10, TNF (PMID 15319175)
- BAK1, BCL2 (PMID 20638727)
- OCLN, TJP1 (PMID 20299304)
- TRHR, TSHR (PMID 22889935)
- CCND1 (PMID 20394812)
- FTL (PMID 25686467)

2,4,5,2',4',5'-hexachlorobiphenyl results in increased expression of protein:
- BAX, CASP8, CASP9 (PMID 20638727)
- CASP12, CASP3, CYCS (PMID 19022289)
- ICAM1, VCAM1 (PMID 19632255)
- HK2 (PMID 20394812)
- PKM (PMID 30821169)
- SLC40A1 (PMID 25686467)

2,4,5,2',4',5'-hexachlorobiphenyl results in increased phosphorylation of protein:
- EGFR, JAK1, NCF1, RAC1, SRC, TYK2 (PMID 19632255)
- CCND1 (PMID 20394812)
- MDM2 (PMID 19751709)

2,4,5,2',4',5'-hexachlorobiphenyl binds to protein:
- EGFR (PMID 29329451)
- ESR1 (PMID 16293362)
- NR1I2 (PMID 36893891)
- TTR (PMID 21357386)

2,4,5,2',4',5'-hexachlorobiphenyl results in decreased phosphorylation of protein:
- MAPK1, MAPK3 (PMID 19751709)
- FOXO3 (PMID 20840854)
- GSK3B (PMID 20394812)

2,4,5,2',4',5'-hexachlorobiphenyl affects the localization of protein:
- EGFR, NCF1 (PMID 19632255)

2,4,5,2',4',5'-hexachlorobiphenyl affects the activity of protein:
- AHR (PMID 20435334)

2,4,5,2',4',5'-hexachlorobiphenyl results in increased degradation of protein:
- CCND1 (PMID 20394812)

2,4,5,2',4',5'-hexachlorobiphenyl results in decreased secretion of protein:
- CXCL8 (PMID 25433332)

2,4,5,2',4',5'-hexachlorobiphenyl results in increased secretion of protein:
- IGF1 (PMID 31923581)

2,4,5,2',4',5'-hexachlorobiphenyl results in increased localization of protein:
- NCF1 (PMID 20299304)

Interactions in context:
- AHR polymorphism affects the susceptibility to 2,4,5,2',4',5'-hexachlorobiphenyl (PMID 25084496)
- TNF protein affects the reaction [2,4,5,2',4',5'-hexachlorobiphenyl results in increased expression of AHR mRNA] (PMID 25316167)
- AHRR polymorphism affects the susceptibility to 2,4,5,2',4',5'-hexachlorobiphenyl (PMID 25084496)
- 2,4,5,2',4',5'-hexachlorobiphenyl affects the reaction [Dihydrotestosterone results in increased activity of AR protein modified form] (PMID 21729750)
- [2,4,5,2',4',5'-hexachlorobiphenyl co-treated with Dichlorodiphenyl Dichloroethylene] inhibits the reaction [Dihydrotestosterone results in increased activity of AR protein modified form] (PMID 21729750)
- 2,4,5,2',4',5'-hexachlorobiphenyl inhibits the reaction [Dihydrotestosterone results in increased activity of AR protein] (PMID 21357386)
- 2,4,5,2',4',5'-hexachlorobiphenyl inhibits the reaction [Benzo(a)pyrene results in increased expression of BBC3 protein] (PMID 24954032)
- 2,4,5,2',4',5'-hexachlorobiphenyl inhibits the reaction [dibenzo(a,l)pyrene affects the expression of BBC3 protein] (PMID 24954032)
- Okadaic Acid inhibits the reaction [2,4,5,2',4',5'-hexachlorobiphenyl inhibits the reaction [Benzo(a)pyrene results in increased expression of BBC3 protein]] (PMID 24954032)
- 2,4,5,2',4',5'-hexachlorobiphenyl inhibits the reaction [Estradiol results in increased expression of BRCA1 mRNA] (PMID 12473173)
- 2,4,5,2',4',5'-hexachlorobiphenyl promotes the reaction [2,2',4,4'-tetrabromodiphenyl ether results in increased expression of CASP12 mRNA] (PMID 19022289)
- 2,4,5,2',4',5'-hexachlorobiphenyl promotes the reaction [2,2',4,4'-tetrabromodiphenyl ether results in increased expression of CASP12 protein] (PMID 19022289)
- 2,4,5,2',4',5'-hexachlorobiphenyl affects the reaction [dibenzo(a,l)pyrene results in increased cleavage of CASP3 protein] (PMID 24954032)
- 2,4,5,2',4',5'-hexachlorobiphenyl inhibits the reaction [Benzo(a)pyrene results in increased cleavage of CASP3 protein] (PMID 24954032)
- 2,4,5,2',4',5'-hexachlorobiphenyl promotes the reaction [2,2',4,4'-tetrabromodiphenyl ether results in increased expression of CASP3 mRNA] (PMID 19022289)
- 2,4,5,2',4',5'-hexachlorobiphenyl promotes the reaction [2,2',4,4'-tetrabromodiphenyl ether results in increased expression of CASP3 protein] (PMID 19022289)
- Okadaic Acid inhibits the reaction [2,4,5,2',4',5'-hexachlorobiphenyl inhibits the reaction [Benzo(a)pyrene results in increased cleavage of CASP3 protein]] (PMID 24954032)
- benzyloxycarbonylleucyl-leucyl-leucine aldehyde inhibits the reaction [2,4,5,2',4',5'-hexachlorobiphenyl results in decreased expression of CCND1 protein] (PMID 20394812)
- Fulvestrant inhibits the reaction [2,4,5,2',4',5'-hexachlorobiphenyl results in decreased secretion of CXCL8 protein] (PMID 25433332)
- 2,4,5,2',4',5'-hexachlorobiphenyl promotes the reaction [NCF1 protein binds to CYBB protein] (PMID 20299304)
- 2,4,5,2',4',5'-hexachlorobiphenyl promotes the reaction [NCF1 protein modified form binds to CYBB protein] (PMID 20299304)
- 2,4,5,2',4',5'-hexachlorobiphenyl promotes the reaction [2,2',4,4'-tetrabromodiphenyl ether results in increased expression of CYCS mRNA] (PMID 19022289)
- 2,4,5,2',4',5'-hexachlorobiphenyl promotes the reaction [2,2',4,4'-tetrabromodiphenyl ether results in increased expression of CYCS protein] (PMID 19022289)
- [Tetrachlorodibenzodioxin co-treated with 3,4,5,3',4'-pentachlorobiphenyl co-treated with 2,4,5,2',4',5'-hexachlorobiphenyl co-treated with perfluorooctane sulfonic acid co-treated with hexabromocyclododecane co-treated with 2,2',4,4'-tetrabromodiphenyl ether co-treated with tributyltin co-treated with methylmercuric chloride] results in increased expression of CYP11B1 mRNA (PMID 25765474)
- [Tetrachlorodibenzodioxin co-treated with 3,4,5,3',4'-pentachlorobiphenyl co-treated with 2,4,5,2',4',5'-hexachlorobiphenyl co-treated with perfluorooctane sulfonic acid] results in increased expression of CYP11B1 mRNA (PMID 25765474)
- [Tetrachlorodibenzodioxin co-treated with 3,4,5,3',4'-pentachlorobiphenyl co-treated with 2,4,5,2',4',5'-hexachlorobiphenyl co-treated with perfluorooctane sulfonic acid co-treated with hexabromocyclododecane co-treated with 2,2',4,4'-tetrabromodiphenyl ether co-treated with tributyltin co-treated with methylmercuric chloride] results in increased expression of CYP11B2 mRNA (PMID 25765474)
- [Tetrachlorodibenzodioxin co-treated with 3,4,5,3',4'-pentachlorobiphenyl co-treated with 2,4,5,2',4',5'-hexachlorobiphenyl co-treated with perfluorooctane sulfonic acid] results in increased expression of CYP11B2 mRNA (PMID 25765474)
- [bisphenol A co-treated with 2,4,5,2',4',5'-hexachlorobiphenyl co-treated with Benzo(a)pyrene co-treated with perfluorooctane sulfonic acid] results in decreased expression of CYP19A1 protein (PMID 34929288)
- [bisphenol A co-treated with 2,4,5,2',4',5'-hexachlorobiphenyl co-treated with Benzo(a)pyrene co-treated with perfluorooctane sulfonic acid] results in increased expression of CYP19A1 mRNA (PMID 34929288)
- [Tetrachlorodibenzodioxin co-treated with 3,4,5,3',4'-pentachlorobiphenyl co-treated with 2,4,5,2',4',5'-hexachlorobiphenyl co-treated with perfluorooctane sulfonic acid co-treated with hexabromocyclododecane co-treated with 2,2',4,4'-tetrabromodiphenyl ether co-treated with tributyltin co-treated with methylmercuric chloride] results in increased expression of CYP19A1 mRNA (PMID 25765474)
- [Tetrachlorodibenzodioxin co-treated with 3,4,5,3',4'-pentachlorobiphenyl co-treated with 2,4,5,2',4',5'-hexachlorobiphenyl co-treated with perfluorooctane sulfonic acid] results in increased expression of CYP19A1 mRNA (PMID 25765474)
- [Tetrachlorodibenzodioxin co-treated with 3,4,5,3',4'-pentachlorobiphenyl co-treated with 2,4,5,2',4',5'-hexachlorobiphenyl co-treated with perfluorooctane sulfonic acid co-treated with hexabromocyclododecane co-treated with 2,2',4,4'-tetrabromodiphenyl ether co-treated with tributyltin co-treated with methylmercuric chloride] results in increased expression of CYP1A1 mRNA (PMID 25765474)
- [Tetrachlorodibenzodioxin co-treated with 3,4,5,3',4'-pentachlorobiphenyl co-treated with 2,4,5,2',4',5'-hexachlorobiphenyl co-treated with perfluorooctane sulfonic acid] results in increased expression of CYP1A1 mRNA (PMID 25765474)
- 2,4,5,2',4',5'-hexachlorobiphenyl promotes the reaction [NR1I2 protein results in increased expression of CYP3A4] (PMID 36893891)
- [2,2',4,4'-tetrabromodiphenyl ether co-treated with 2,4,5,2',4',5'-hexachlorobiphenyl] results in increased expression of DAPK1 mRNA (PMID 19022289)
- 2,4,5,2',4',5'-hexachlorobiphenyl inhibits the reaction [EGF protein binds to EGFR protein] (PMID 29329451, 38185387)
- 2,4,5,2',4',5'-hexachlorobiphenyl inhibits the reaction [EGF protein results in increased phosphorylation of EGFR protein] (PMID 29329451)
- 2,4,5,2',4',5'-hexachlorobiphenyl inhibits the reaction [EGF protein results in increased phosphorylation of MAPK1 protein] (PMID 29329451)
- 2,4,5,2',4',5'-hexachlorobiphenyl inhibits the reaction [EGF protein results in increased phosphorylation of MAPK3 protein] (PMID 29329451)
- [3,4,5,3',4'-pentachlorobiphenyl co-treated with 2,4,5,2',4',5'-hexachlorobiphenyl co-treated with Atrazine co-treated with Niclosamide co-treated with nonachlor co-treated with bisphenol S] inhibits the reaction [EGF protein binds to EGFR protein] (PMID 38185387)
- [3,4,5,3',4'-pentachlorobiphenyl co-treated with 2,4,5,2',4',5'-hexachlorobiphenyl co-treated with Atrazine co-treated with Niclosamide co-treated with nonachlor co-treated with bisphenol S] inhibits the reaction [EGF protein results in increased phosphorylation of EGFR protein] (PMID 38185387)
- ESR1 protein affects the reaction [[Hydrocarbons, Chlorinated co-treated with perfluorooctanoic acid co-treated with perfluorooctane sulfonic acid co-treated with 2,4,5,2',4',5'-hexachlorobiphenyl co-treated with Hexachlorobenzene] results in increased secretion of IGF1 protein] (PMID 31923581)
- 2,4,5,2',4',5'-hexachlorobiphenyl inhibits the reaction [Benzo(a)pyrene results in increased phosphorylation of FOXO3 protein] (PMID 20840854, 24954032)
- Okadaic Acid inhibits the reaction [2,4,5,2',4',5'-hexachlorobiphenyl inhibits the reaction [Benzo(a)pyrene results in increased phosphorylation of FOXO3 protein]] (PMID 24954032)
- 2,4,5,2',4',5'-hexachlorobiphenyl inhibits the reaction [2,4,2',4'-tetrachlorobiphenyl binds to and results in increased activity of [GABRA1 protein binds to GABRB2 protein binds to GABRG2 protein]] (PMID 20819908)
- [DDT co-treated with 2,4,5,2',4',5'-hexachlorobiphenyl] results in decreased expression of GJA1 protein (PMID 8820588)
- [Dieldrin co-treated with 2,4,5,2',4',5'-hexachlorobiphenyl] results in decreased expression of GJA1 protein (PMID 8820588)
- GSTM1 gene polymorphism affects the susceptibility to 2,4,5,2',4',5'-hexachlorobiphenyl (PMID 32661462)
- [perfluorooctanoic acid co-treated with perfluorooctane sulfonic acid co-treated with Dichlorodiphenyl Dichloroethylene co-treated with 2,4,5,2',4',5'-hexachlorobiphenyl co-treated with Hexachlorobenzene] results in increased expression of HSD3B1 mRNA (PMID 34311058)
- [perfluorooctanoic acid co-treated with perfluorooctane sulfonic acid co-treated with Dichlorodiphenyl Dichloroethylene co-treated with 2,4,5,2',4',5'-hexachlorobiphenyl co-treated with Hexachlorobenzene] results in increased expression of HSD3B1 protein (PMID 34311058)
- STF-31 inhibits the reaction [[perfluorooctanoic acid co-treated with perfluorooctane sulfonic acid co-treated with Dichlorodiphenyl Dichloroethylene co-treated with 2,4,5,2',4',5'-hexachlorobiphenyl co-treated with Hexachlorobenzene] results in increased expression of HSD3B1 protein] (PMID 34311058)
- 4-((3-bromophenyl)amino)-6,7-dimethoxyquinazoline inhibits the reaction [2,4,5,2',4',5'-hexachlorobiphenyl results in increased expression of ICAM1 protein] (PMID 19632255)
- 4-amino-5-(4-methylphenyl)-7-(tert-butyl)pyrazolo(3,4-d)pyrimidine inhibits the reaction [2,4,5,2',4',5'-hexachlorobiphenyl results in increased expression of ICAM1 protein] (PMID 19632255)
- acetovanillone inhibits the reaction [2,4,5,2',4',5'-hexachlorobiphenyl results in increased expression of ICAM1 protein] (PMID 19632255)
- AG 1879 inhibits the reaction [2,4,5,2',4',5'-hexachlorobiphenyl results in increased expression of ICAM1 protein] (PMID 19632255)
- alpha-cyano-(3,4-dihydroxy)-N-benzylcinnamide inhibits the reaction [2,4,5,2',4',5'-hexachlorobiphenyl results in increased expression of ICAM1 protein] (PMID 19632255)
- diphenyleneiodonium inhibits the reaction [2,4,5,2',4',5'-hexachlorobiphenyl results in increased expression of ICAM1 protein] (PMID 19632255)
- Filipin inhibits the reaction [2,4,5,2',4',5'-hexachlorobiphenyl results in increased expression of ICAM1 protein] (PMID 19632255)
- methyl-beta-cyclodextrin inhibits the reaction [2,4,5,2',4',5'-hexachlorobiphenyl results in increased expression of ICAM1 protein] (PMID 19632255)
- NSC 23766 inhibits the reaction [2,4,5,2',4',5'-hexachlorobiphenyl results in increased expression of ICAM1 protein] (PMID 19632255)
- 1,3-bis(4-hydroxyphenyl)-4-methyl-5-(4-(2-piperidinylethoxy)phenol)-1H-pyrazole inhibits the reaction [[Hydrocarbons, Chlorinated co-treated with perfluorooctanoic acid co-treated with perfluorooctane sulfonic acid co-treated with 2,4,5,2',4',5'-hexachlorobiphenyl co-treated with Hexachlorobenzene] results in increased expression of IGF1 mRNA] (PMID 31923581)
- 1,3-bis(4-hydroxyphenyl)-4-methyl-5-(4-(2-piperidinylethoxy)phenol)-1H-pyrazole inhibits the reaction [[Hydrocarbons, Chlorinated co-treated with perfluorooctanoic acid co-treated with perfluorooctane sulfonic acid co-treated with 2,4,5,2',4',5'-hexachlorobiphenyl co-treated with Hexachlorobenzene] results in increased secretion of IGF1 protein] (PMID 31923581)
- [Hydrocarbons, Chlorinated co-treated with perfluorooctanoic acid co-treated with perfluorooctane sulfonic acid co-treated with 2,4,5,2',4',5'-hexachlorobiphenyl co-treated with Hexachlorobenzene] results in increased expression of and results in increased secretion of IGF1 protein (PMID 31923581)
- [Hydrocarbons, Chlorinated co-treated with perfluorooctanoic acid co-treated with perfluorooctane sulfonic acid co-treated with 2,4,5,2',4',5'-hexachlorobiphenyl co-treated with Hexachlorobenzene] results in increased expression of IGF1 mRNA (PMID 31923581)
- [perfluorooctanoic acid co-treated with perfluorooctane sulfonic acid co-treated with Dichlorodiphenyl Dichloroethylene co-treated with 2,4,5,2',4',5'-hexachlorobiphenyl co-treated with Hexachlorobenzene] results in increased phosphorylation of IGF1R protein (PMID 33571556)
- [Hydrocarbons, Chlorinated co-treated with perfluorooctanoic acid co-treated with perfluorooctane sulfonic acid co-treated with 2,4,5,2',4',5'-hexachlorobiphenyl co-treated with Hexachlorobenzene] affects the expression of IGFBP2 mRNA (PMID 31923581)
- [Hydrocarbons, Chlorinated co-treated with perfluorooctanoic acid co-treated with perfluorooctane sulfonic acid co-treated with 2,4,5,2',4',5'-hexachlorobiphenyl co-treated with Hexachlorobenzene] affects the expression of IGFBP3 mRNA (PMID 31923581)
- 2,4,5,2',4',5'-hexachlorobiphenyl inhibits the reaction [Tetradecanoylphorbol Acetate results in increased expression of ITGAM protein] (PMID 26330309)
- Filipin inhibits the reaction [2,4,5,2',4',5'-hexachlorobiphenyl results in increased phosphorylation of JAK1 protein] (PMID 19632255)
- methyl-beta-cyclodextrin inhibits the reaction [2,4,5,2',4',5'-hexachlorobiphenyl results in increased phosphorylation of JAK1 protein] (PMID 19632255)
- Acetylcysteine inhibits the reaction [2,4,5,2',4',5'-hexachlorobiphenyl results in increased expression of LDHA mRNA] (PMID 30821169)
- 2,4,5,2',4',5'-hexachlorobiphenyl binds to and results in increased activity of MAPK1 protein (PMID 16293362)
- 2,4,5,2',4',5'-hexachlorobiphenyl inhibits the reaction [Benzo(a)pyrene results in increased phosphorylation of MAPK1 protein] (PMID 20840854)
- 2,4,5,2',4',5'-hexachlorobiphenyl binds to and results in increased activity of MAPK3 protein (PMID 16293362)
- 2,4,5,2',4',5'-hexachlorobiphenyl inhibits the reaction [Benzo(a)pyrene results in increased phosphorylation of MAPK3 protein] (PMID 20840854)
- [Tetrachlorodibenzodioxin co-treated with 3,4,5,3',4'-pentachlorobiphenyl co-treated with 2,4,5,2',4',5'-hexachlorobiphenyl co-treated with perfluorooctane sulfonic acid co-treated with hexabromocyclododecane co-treated with 2,2',4,4'-tetrabromodiphenyl ether co-treated with tributyltin co-treated with methylmercuric chloride] results in increased expression of MC2R mRNA (PMID 25765474)
- [Tetrachlorodibenzodioxin co-treated with 3,4,5,3',4'-pentachlorobiphenyl co-treated with 2,4,5,2',4',5'-hexachlorobiphenyl co-treated with perfluorooctane sulfonic acid] results in increased expression of MC2R mRNA (PMID 25765474)
- 2,4,5,2',4',5'-hexachlorobiphenyl inhibits the reaction [Benzo(a)pyrene results in increased phosphorylation of MDM2 protein] (PMID 20840854)
- [perfluorooctanoic acid co-treated with perfluorooctane sulfonic acid co-treated with Dichlorodiphenyl Dichloroethylene co-treated with 2,4,5,2',4',5'-hexachlorobiphenyl co-treated with Hexachlorobenzene] results in increased expression of and results in increased activity of MMP2 protein (PMID 33571556)
